Organism: Eremothecium gossypii (strain ATCC 10895 / CBS 109.51 / FGSC 9923 / NRRL Y-1056) (Yeast) (Ashbya gossypii)

Member: Serine hydroxymethyltransferase, mitochondrial, gene SHM1 (AEL188W), UniProt Q758F0, EC 2.1.2.1
  (6R)-5,10-methylene-5,6,7,8-tetrahydrofolate + glycine + H2O = (6S)-5,6,7,8-tetrahydrofolate + L-serine [RHEA:15481]
  Cofactors: pyridoxal 5'-phosphate
  Location: Mitochondrion
  Function: Interconversion of serine and glycine.
Member: Serine hydroxymethyltransferase, cytosolic, gene SHM2 (ACR215C), UniProt Q75BQ6, EC 2.1.2.1
  (6R)-5,10-methylene-5,6,7,8-tetrahydrofolate + glycine + H2O = (6S)-5,6,7,8-tetrahydrofolate + L-serine [RHEA:15481]
  Cofactors: pyridoxal 5'-phosphate
  Location: Cytoplasm

Pathway: tetrahydrofolate interconversion (one-carbon metabolism) in Eremothecium gossypii (strain ATCC 10895 / CBS 109.51 / FGSC 9923 / NRRL Y-1056) (Yeast) (Ashbya gossypii).
